# apoptosis-stimulating of p53 protein 1
KEGG ortholog K17554
Symbol: PPP1R13B, ASPP1

## Functional classification
  KEGG Orthology (KO) > Brite Hierarchies > Protein families: metabolism > Protein phosphatases and associated proteins
  Protein phosphatases and associated proteins > Protein serine/threonine phosphatases > Phosphoprotein phosphatases (PPPs) > Protein phosphatase-1 > PP1-interacting proteins (PIPs)

## Genes in model organisms
  Homo sapiens (human): PPP1R13B
  Mus musculus (house mouse): Ppp1r13b
  Drosophila melanogaster (fruit fly): ASPP
  Rattus norvegicus (rat): Ppp1r13b
  Danio rerio (zebrafish): ppp1r13bb, ppp1r13ba

## References
  Samuels-Lev Y et al. ASPP proteins specifically stimulate the apoptotic function of p53. Mol Cell 8:781-94 (2001) doi:10.1016/S1097-2765(01)00367-7
